Pathway figure: Harnessing the apoptotic programs in cancer stem-like cells
Paper: Harnessing the apoptotic programs in cancer stem-like cells. Ying-Hua Wang, et al. EMBO Rep. 2015 Sep;16(9):1084-1098. PMC4576979, Figure 4
Candidate Homo sapiens genes, from OCR of the figure and alias matching: FOXO3, PKM, LDHA

Caption: As the major fuel for mammalian cells, glucose is first metabolized to pyruvate through anaerobic glycolysis. In the bulk of cancer cells, the majority of pyruvate is further fermented to lactate, even in the presence of oxygen (the Warburg effect). Only a minor portion of pyruvate is catabolized via the TCA cycle in the mitochondria. Although inefficient in ATP generation, the rapid flux of glycolytic pathway is advantageous to provide metabolic intermediates as biosynthetic substrates to support daughter cell production (anabolism). The glycolytic pathway is regulated by signaling pathways such as the PI3K/AKT and LKB1/AMPK pathways. The metabolic programs in CSCs are more divergent than the bulk of tumor cells. For some cancer types, CSCs also preferentially uses aerobic glycolysis. In other cancers, CSCs appear to rely on oxidative metabolism. Targeting metabolic programs in CSCs represents a promising strategy for cancer therapy. In glioma CSCs, for instance, DCA drives a metabolic shift from glycolysis to oxidative phosphorylation. This is associated with increased expression of FOXO3 and p53, which further upregulates pro-apoptotic BH3-only proteins. As a consequence, DCA treatment sensitizes glioma CSCs to Bax-dependent apoptosis in response to chemotherapy or irradiation. In the hematopoietic tissue, leukemia stem cells depend on FAO. Inhibition of FAO sensitizes apoptosis induction by Bcl-2 antagonist. G6P, glucose 6-phosphate; F6P, fructose 6-phosphate; FBP, fructose 1,6-bisphosphate; G3P, glyceraldehyde 3-phosphate; PEP, phosphoenolpyruvate; PDH, pyruvate dehydrogenase; PDK, PDH kinase; FAO, fatty acid oxidation; DCA, dichloroacetate.
